APMAP (chromosome 20 open reading frame 3)
Signalling relations curated in SPIKE. Organism: Homo sapiens.

- Interacts with: RASA4 (IP) [PMID 16169070]; LOXL3 (IP) [PMID 16169070]